Pathway figure: Uncovering Pharmacological Opportunities for Cancer Stem Cells—A Systems Biology View
Paper: Uncovering Pharmacological Opportunities for Cancer Stem Cells—A Systems Biology View. Cristina Correia, et al. Front Cell Dev Biol. 2022;10:752326. PMC8962639, F1

Caption: The cellular niche sustains the phenotypically diversity of cancer stem cells. (A) CSCs play fundamental roles in cancer, including contributing to tumor heterogeneity, and immune evasion, promoting migration and recurrence, and driving chemoresistance. (B) The CSC niche is supported by the tumor components, stroma, immune infiltrate, and tumor microenvironment. (C) Cell-cell interactions define spatial cancer niches and contribute to the phenotypically diversity of CSCs and cellular heterogeneity. (D) CSC phenotypic states are modulated by an array of factors, including intrinsic factors like WNT and TGFB pathway activation, cell-cell interactions, cellular plasticity, and the cellular niche. Figure created with BioRender.com.
